JMJD6: innate immunity interactions
Curated in InnateDB. Organism: Homo sapiens.

BAP1 interacts with JMJD6 (physical association). anti tag coimmunoprecipitation, epithelial cell, embryonic kidney cell line, PMID 19615732
TRAF6 interacts with JMJD6 (physical association). anti bait coimmunoprecipitation, epithelial cell, hepatoma cell line, PMID 26221041
ZRSR2 interacts with JMJD6 (physical association). anti tag coimmunoprecipitation, epithelial cell, embryonic kidney cell line, PMID 26186194